NADPH oxidase 5 (gene NOX5, UniProt Q96PH1, HMDBP07846, locus 15q23)

Organism: Homo sapiens
EC: 1.-.-.-, 1.6.3.-
Location: Membrane; Multi-pass membrane protein (Potential)
General function: Involved in calcium ion binding
Specific function: Calcium-dependent NADPH oxidase that generates superoxide. Also functions as a calcium-dependent proton channel and may regulate redox-dependent processes in lymphocytes and spermatozoa. May play a role in cell growth and apoptosis
Domains: FAD_binding_8 (PF08022), Ferric_reduct (PF01794), NAD_binding_6 (PF08030)

Associated metabolites:
Calcium; FAD; Heme; Magnesium; NADPH

Gene Ontology:
Component: integral to membrane; intrinsic to membrane; membrane part; cell part
Function: fad or fadh2 binding; iron ion binding; electron carrier activity; calcium ion binding; ion binding; cation binding; adenyl nucleotide binding; purine nucleoside binding; nucleoside binding; transition metal ion binding; oxidoreductase activity; catalytic activity; metal ion binding; binding
Process: metabolic process; oxidation reduction

References:
PMID 14702039, PMID 11483596, PMID 15994299, PMID 11376945, PMID 12686516, PMID 14982937, PMID 16179589, PMID 16339585